A compound

[Properties]
* Formula: C24H22O11
* Exact mass: 486.1162
* Mol weight: 486.4249

[Reactions]
* Malonyl-CoA + Flavonol 3-O-beta-D-glucoside <=> CoA + this compound (R04356, EC 2.3.1.116)

[Classification]
* Glycosides > O-glycosides > Flavonoid glycosides > Flavones and flavonols

This compound is Flavonol 3-O-(6-O-malonyl-beta-D-glucoside).
KEGG compound C04385

[Comment]
* Generic compound in reaction hierarchy

[Cross-references]
* PubChem: 7026
* ChEBI: 17155
* NIKKAJI: J2.750.374H
